MNXR199749: reaction in the MetaNetX namespace

Reaction: S-adenosyl-L-homocysteine (MNXM1102167) + CO2 (MNXM13) + a 7,7-dichloro-3-hydroxyl-2-methyloctanoyl-[acp domain within HctD PKS] (MNXM1562659) + NADP(+) (MNXM5) + CoA (MNXM727276) + a soluble [acyl-carrier protein] (MNXM740695) = malonyl-CoA (MNXM1106093) + S-adenosyl-L-methionine (MNXM1363767) + a 5,5-dichlorohexanoyl-[acp] (MNXM1562647) + a holo acp domain within [HctD PKS] (MNXM1562902) + H(+) (MNXM1) + NADPH (MNXM738702)
Mass and charge balanced.
Compounds:
- S-adenosyl-L-homocysteine (MNXM1102167; chebi:57856), C14H20N6O5S, charge 0, SMILES NC1=NC=NC2=C1N=CN2[C@@H]1O[C@H](CSCC[C@H]([NH3+])C(=O)[O-])[C@@H](O)[C@H]1O
- CO2 (MNXM13; chebi:16526), CO2, charge 0, SMILES O=C=O
- a 7,7-dichloro-3-hydroxyl-2-methyloctanoyl-[acp domain within HctD PKS] (MNXM1562659; metacycM:7-7-Dichloro-3-OH-2-Me-Octanoyl-HctD), C23H39Cl2N3O10PS*2, charge -1, SMILES [*]N[C@@H](COP(=O)([O-])OCC(C)(C)[C@@H](O)C(=O)NCCC(=O)NCCSC(=O)C(C)C(O)CCCC(C)(Cl)Cl)C([*])=O
- NADP(+) (MNXM5; chebi:58349), C21H25N7O17P3, charge -3, SMILES NC(=O)C1=CC=C[N+]([C@@H]2O[C@H](COP(=O)([O-])OP(=O)([O-])OC[C@H]3O[C@@H](N4C=NC5=C4N=CN=C5N)[C@H](OP(=O)([O-])[O-])[C@@H]3O)[C@@H](O)[C@H]2O)=C1
- CoA (MNXM727276; chebi:57287), C21H32N7O16P3S, charge -4, SMILES CC(C)(COP(=O)([O-])OP(=O)([O-])OC[C@H]1O[C@@H](N2C=NC3=C2N=CN=C3N)[C@H](O)[C@@H]1OP(=O)([O-])[O-])[C@@H](O)C(=O)NCCC(=O)NCCS
- a soluble [acyl-carrier protein] (MNXM740695; metacycM:ACP), C14H25N3O8PS*2, charge -1, SMILES [*]N[C@@H](COP(=O)([O-])OCC(C)(C)[C@@H](O)C(=O)NCCC(=O)NCCS)C([*])=O
- malonyl-CoA (MNXM1106093; chebi:57384), C24H33N7O19P3S, charge -5, SMILES CC(C)(COP(=O)([O-])OP(=O)([O-])OC[C@H]1O[C@@H](N2C=NC3=C2N=CN=C3N)[C@H](O)[C@@H]1OP(=O)([O-])[O-])[C@@H](O)C(=O)NCCC(=O)NCCSC(=O)CC(=O)[O-]
- S-adenosyl-L-methionine (MNXM1363767; chebi:59789), C15H23N6O5S, charge 1, SMILES C[S+](CC[C@H]([NH3+])C(=O)[O-])C[C@H]1O[C@@H](N2C=NC3=C2N=CN=C3N)[C@H](O)[C@@H]1O
- a 5,5-dichlorohexanoyl-[acp] (MNXM1562647; metacycM:5-5-Dichloro-Hexanoyl-ACPs), C20H33Cl2N3O9PS*2, charge -1, SMILES [*]N[C@@H](COP(=O)([O-])OCC(C)(C)[C@@H](O)C(=O)NCCC(=O)NCCSC(=O)CCCC(C)(Cl)Cl)C([*])=O
- a holo acp domain within [HctD PKS] (MNXM1562902; metacycM:HctD-ACP-Domain), C14H25N3O8PS*2, charge -1, SMILES [*]N[C@@H](COP(=O)([O-])OCC(C)(C)[C@@H](O)C(=O)NCCC(=O)NCCS)C([*])=O
- H(+) (MNXM1; mnx:PROTON), H, charge 1, SMILES [H+]
- NADPH (MNXM738702; chebi:57783), C21H26N7O17P3, charge -4, SMILES NC(=O)C1=CN([C@@H]2O[C@H](COP(=O)([O-])OP(=O)([O-])OC[C@H]3O[C@@H](N4C=NC5=C4N=CN=C5N)[C@H](OP(=O)([O-])[O-])[C@@H]3O)[C@@H](O)[C@H]2O)C=CC1

The same reaction in each source database:
- MetaCyc RXN-23057: a 5,5-dichlorohexanoyl-[acp] + a holo acp domain within [HctD PKS] + malonyl-CoA + S-adenosyl-L-methionine + NADPH + H+ => a 7,7-dichloro-3-hydroxyl-2-methyloctanoyl-[acp domain within HctD PKS] + a soluble [acyl-carrier protein] + coenzyme A + CO2 + S-adenosyl-L-homocysteine + NADP+
